glycerophosphoethanolamine
Rattus norvegicus, Comparative Toxicogenomics Database, MeSH C002449

Effects on cell and tissue processes:
- [[Dietary Sucrose co-treated with lard] affects glycerophospholipid metabolic process] which results in increased abundance of glycerophosphoethanolamine, in Serum (PMID 32581811)
- [Plant Extracts affects metabolic process] which results in increased abundance of glycerophosphoethanolamine analog, in Serum (PMID 34089294)
